reductive TCA cycle I

Organisms with evidence: Chlamydomonas reinhardtii
Source: PlantCyc 17.0

Reactions in order:
1. succinate + coenzyme A + ATP <=> succinyl-CoA + ADP + phosphate (EC 6.2.1.5; SUCCCOASYN-RXN)
   enzyme: succinyl-CoA synthetase [Glycine max], gene not recorded; evidence: PMID 564714. Note: An enzyme with succinyl-CoA synthetase activity was isolated from soybean (Glycine max) calli. The kinetic characteristics of the enzyme were assessed both on the free enzyme and a Sepharose-bound enzyme preparation. It was demonstrated that the bound enzyme could be stored at 4°C for three months, with only 25% decrease in activity. It was determined that binding of the enzyme to a solid support leads to a significant change in its behaviour.
   follows step 11
2. succinyl-CoA + CO2 + 2 reduced ferredoxin [iron-sulfur] cluster + H+ <=> 2-oxoglutarate + coenzyme A + 2 oxidized ferredoxin [iron-sulfur] cluster (EC 1.2.7.3; 2-OXOGLUTARATE-SYNTHASE-RXN)
   no enzyme is linked to this step in the database
3. 2-oxoglutarate + CO2 + NADPH <=> D-threo-isocitrate + NADP+ (EC 1.1.1.42; ISOCITDEH-RXN)
   enzyme: NADP+-dependent isocitrate dehydrogenase [Arabidopsis thaliana], encoded by cICDH (AT1G65930); evidence: PMID 20199623. Note: The cICDH protein acts as an NADP+-dependent isocitrate dehydrogenase. It is believed to act in the cytosol. Unlike the mitochondrial NAD+-dependent isocitrate dehydrogenases (see EC 1.1.1.41 ), this enzyme is not expected to participate in the Krebs / TCA cycle directly, however, the observation of reduced levels of succinate, fumarate, and malate in icdh mutant plants suggests that it is involved in the metabolic flux toward the TCA cycle. However, it might play a more important role in maintaining redox homeostasis and contributing to pathogen defense responses.
4. D-threo-isocitrate <=> cis-aconitate + H2O (EC 4.2.1.3; ACONITATEHYDR-RXN)
   enzyme: aconitase [Arabidopsis thaliana], encoded by ACO2 (AT4G26970); evidence: PMID 17013749. Note: ACO2 is an aconitase that can catalyze the conversion of citrate to D-threo-isocitrate through a cis-aconitate intermediate, based on the phenotype of reduced aconitase activity in an aco2 mutant. ACO2 may participate in the TCA cycle and other primary metabolic pathways and it is believed to accumulate in the mitochondria and the cytosol. aco2 mutants have an elevated level of transcripts for CSD2, which encodes a superoxide dismutase, and show enhanced tolerance to oxidative stress. Interestingly, one member of the aconitase family, ACO1, was shown to specifically bind to the 5' UTR of CSD2 in vitro.
   enzyme: aconitase [Arabidopsis thaliana], encoded by ACO3 (AT2G05710); evidence: PMID 17013749. Note: ACO3 is an aconitase that can catalyze the conversion of citrate to D-threo-isocitrate through a cis-aconitate intermediate, based on the phenotype of reduced aconitase activity in an aco3 mutant. ACO3 may participate in the TCA cycle and other primary metabolic pathways and it is believed to accumulate in the mitochondria and the cytosol. aco3 mutants have an elevated level of transcripts for CSD2, which encodes a superoxide dismutase, and show enhanced tolerance to oxidative stress. Interestingly, one member of the aconitase family, ACO1, was shown to specifically bind to the 5' UTR of CSD2 in vitro.
   enzyme: aconitase [Arabidopsis thaliana], encoded by ACO1 (AT4G35830); evidence: PMID 17013749. Note: ACO1 is an aconitase that can catalyze the conversion of citrate to D-threo-isocitrate through a cis-aconitate intermediate, based on the phenotype of reduced aconitase activity in an aco1 mutant. ACO1 may participate in the TCA cycle and other primary metabolic pathways and it is believed to accumulate in the mitochondria and the cytosol. Interestingly, ACO1 can specifically bind to the 5' UTR of CSD2, which encodes a superoxide dismutase, in vitro and can affect the levels of CSD2 transcript accumulation in vivo. Either through this mechanism or other undiscovered mechanisms, ACO1 appears to play a role in the response to oxidative stress in Arabidopsis thaliana.
5. cis-aconitate + H2O <=> citrate (EC 4.2.1.3; ACONITATEDEHYDR-RXN)
   enzyme: aconitase [Arabidopsis thaliana], encoded by ACO2 (AT4G26970); evidence: PMID 17013749. Note: ACO2 is an aconitase that can catalyze the conversion of citrate to D-threo-isocitrate through a cis-aconitate intermediate, based on the phenotype of reduced aconitase activity in an aco2 mutant. ACO2 may participate in the TCA cycle and other primary metabolic pathways and it is believed to accumulate in the mitochondria and the cytosol. aco2 mutants have an elevated level of transcripts for CSD2, which encodes a superoxide dismutase, and show enhanced tolerance to oxidative stress. Interestingly, one member of the aconitase family, ACO1, was shown to specifically bind to the 5' UTR of CSD2 in vitro.
   enzyme: aconitase [Arabidopsis thaliana], encoded by ACO3 (AT2G05710); evidence: PMID 17013749. Note: ACO3 is an aconitase that can catalyze the conversion of citrate to D-threo-isocitrate through a cis-aconitate intermediate, based on the phenotype of reduced aconitase activity in an aco3 mutant. ACO3 may participate in the TCA cycle and other primary metabolic pathways and it is believed to accumulate in the mitochondria and the cytosol. aco3 mutants have an elevated level of transcripts for CSD2, which encodes a superoxide dismutase, and show enhanced tolerance to oxidative stress. Interestingly, one member of the aconitase family, ACO1, was shown to specifically bind to the 5' UTR of CSD2 in vitro.
   enzyme: aconitase [Arabidopsis thaliana], encoded by ACO1 (AT4G35830); evidence: PMID 17013749. Note: ACO1 is an aconitase that can catalyze the conversion of citrate to D-threo-isocitrate through a cis-aconitate intermediate, based on the phenotype of reduced aconitase activity in an aco1 mutant. ACO1 may participate in the TCA cycle and other primary metabolic pathways and it is believed to accumulate in the mitochondria and the cytosol. Interestingly, ACO1 can specifically bind to the 5' UTR of CSD2, which encodes a superoxide dismutase, in vitro and can affect the levels of CSD2 transcript accumulation in vivo. Either through this mechanism or other undiscovered mechanisms, ACO1 appears to play a role in the response to oxidative stress in Arabidopsis thaliana.
6. citrate + coenzyme A + ATP => oxaloacetate + acetyl-CoA + phosphate + ADP (EC 2.3.3.8; ATP-CITRATE-PRO-S--LYASE-RXN)
   enzyme: ATP-citrate lyase [Arabidopsis thaliana], gene not recorded; evidence: PMID 12376641. Note: ATP-citrate lyase (ACL) catalyzes the ATP- and CoA-dependent cleavage of citrate to form acetyl-CoA and oxaloacetate. In the plant cell cytosol, acetyl-CoA generated in this reaction acts as precursor for the biosynthesis of very long chain fatty acids and many secondary metabolites including flavonoids and terpenoids. In vertebrates, acetyl-CoA generated from citrate feeds into de novo fatty acid biosynthesis and cholesterol biosynthesis. In Arabidopsis, ACL is a heterooctomer of two subunits, ACLA and ACLB. The ACLA subunit is encoded by three genes, and the ACLB subunit is encoded by two genes. The enzyme activity of Arabidopsis ACL was confirmed by heterologous expressing of ACLA-1 and ACLB-2 in yeast where the activity was detected only in the strain co-expressing the two subunits, not in strains expressing the subunits individually.
7. acetyl-CoA + CO2 + 2 reduced ferredoxin [iron-sulfur] cluster + H+ <=> pyruvate + coenzyme A + 2 oxidized ferredoxin [iron-sulfur] cluster (EC 1.2.7.1; PYRUFLAVREDUCT-RXN)
   enzyme: pyruvate:ferredoxin oxidoreductase [Chlamydomonas reinhardtii], encoded by PFR1 (Cre11.g473950.t1.1). Note: Pyruvate:ferredoxin oxidoreductase (PFR / PFO) activity is typically associated with bacteria, however, sequence similarity analysis as well as a number of studies that focus on changes in transcript and metabolite levels suggest that the photosynthetic eukaryotic alga Chlamydomonas reinhardtii has a functional PFR [PMID 18245276, 22353371]. Nevertheless, no enzymatic activity has been experimentally demonstrated for the protein sequence associated with this record to date.
8. pyruvate + hydrogen carbonate + ATP => H+ + oxaloacetate + ADP + phosphate (EC 6.4.1.1; PYRUVATE-CARBOXYLASE-RXN)
   no enzyme is linked to this step in the database
9. oxaloacetate + NADH + H+ <=> (S)-malate + NAD+ (EC 1.1.1.37; MALATE-DEH-RXN)
   enzyme: malate dehydrogenase [Arabidopsis thaliana], encoded by pNAD-MDH (AT3G47520); located in chloroplast; evidence: PMID 9774405. Note: The protein encoded by the Arabidopsis thaliana MDH gene was expressed in E. coli. Crude extracts were shown to have malate dehydrogenase activity. The protein was shown to be found in chloroplasts.
   enzyme: malate dehydrogenase (NAD) [Arabidopsis thaliana], encoded by pNAD-MDH (AT3G47520); located in chloroplast; evidence: PMID 9774405. Note: The protein encoded by the Arabidopsis thaliana MDH gene was expressed in E. coli. Crude extracts were shown to have malate dehydrogenase activity. The protein was shown to be found in chloroplasts.
   enzyme: malate dehydrogenase [Arabidopsis thaliana], encoded by mMDH1 (AT1G53240); located in mitochondrion; evidence: PMID 20876337. Note: mMDH1 is one of two mitochondrial malate dehydrogenases in Arabidopsis thaliana, based on a mutant analysis that shows a 30% reduction in total leaf malate dehydrogenase activity in mmdh1-2 mutants. In addition, an mmdh1-2 mmdh2-1 double mutant has 40% lower levels of leaf malate dehydrogenase activity suggesting that both mMDH1 and mMDH2 are active malate dehydrogenases in Arabidopsis. The larger contribution of mMDH1 to the malate dehydrogenase activity is consistent with it being the major isoform found in mitochondria according to proteomic analyses [PMID 18385124, 11743115]. The activity of this enzyme was additionally demonstrated when reintroduction of 35S:mMDH1 into the double mutant restored whole leaf malate dehydrogenase activity. The exclusive mitochondrial localization of these two MDH family members is further supported by the observation thatmmdh1-2 mmdh2-1 double mutants have no detectable mitochondrial malate dehydrogenase activity. They have several other abnormalities, such as slow growth, reduced mitochondrial oxidation, and reduced net carbon dioxide assimilation. Some aspects of the mmdh1-2 mmdh2-1 double mutant's phenotype indicate that the mMDHs in Arabidopsis may act primarily on OAA to promote malate formation in vivo.
   enzyme: malate dehydrogenase (NAD) [Medicago sativa], encoded by cMDH
   enzyme: malate dehydrogenase [Triticum aestivum], encoded by cyMDH
   enzyme: malate dehydrogenase [Arabidopsis thaliana], encoded by PMDH1 (AT2G22780); located in peroxisome; evidence: PMID 17376163. Note: The cDNA encoding a peroxisomal malate dehydrogenase (PMDH1) was identified and characterized in Arabidopsis thaliana. It could be demonstrated that the enzyme is involved in fatty acid β-oxidation through providing NAD to the enzymatic conversion of fatty acyl CoA to acetyl CoA. The enzyme does not participate directly in the glyoxylate cycle as previously discussed.
   enzyme: malate dehydrogenase [Arabidopsis thaliana], encoded by mMDH2 (AT3G15020); located in mitochondrion; evidence: PMID 20876337. Note: mMDH2 is one of two mitochondrial malate dehydrogenases in Arabidopsis thaliana. Although an mdh2-1 mutant does not have an obviously aberrant phenotype, an mmdh1-2 mmdh2-1 double mutant has lower levels of leaf malate dehydrogenase activity (40% reduction) compared to an mmdh1-2 mutant (30% reduction), suggesting that both mMDH1 and mMDH2 are active malate dehydrogenases in Arabidopsis. The larger contribution of mMDH1 to the malate dehydrogenase activity is consistent with it being the major isoform found in mitochondria according to proteomic analyses [PMID 18385124, 11743115]. The exclusive mitochondrial localization of these two MDH family members is further supported by the observation thatmmdh1-2 mmdh2-1 double mutants have no detectable mitochondrial malate dehydrogenase activity. They have several other abnormalities, such as slow growth, reduced mitochondrial oxidation, and reduced net carbon dioxide assimilation. Some aspects of the mmdh1-2 mmdh2-1 double mutant's phenotype indicate that the mMDHs in Arabidopsis may act primarily on OAA to promote malate formation in vivo.
   enzyme: malate dehydrogenase (NAD) [Spinacia oleracea], gene not recorded
   enzyme: malate dehydrogenase (NAD) [Amaranthus cruentus], gene not recorded
   enzyme: malate dehydrogenase [Arabidopsis thaliana], encoded by PMDH2 (AT5G09660); located in peroxisome; evidence: PMID 17376163. Note: The cDNA encoding a peroxisomal malate dehydrogenase (PMDH2) was identified and characterized in Arabidopsis thaliana. It could be demonstrated that the enzyme is involved in fatty acid β-oxidation through providing NAD to the enzymatic conversion of fatty acyl CoA to acetyl CoA. The enzyme does not participate directly in the glyoxylate cycle as previously discussed.
   follows step 6
10. (S)-malate <=> fumarate + H2O (EC 4.2.1.2; FUMHYDR-RXN)
   enzyme: fumarase [Arabidopsis thaliana], encoded by FUM2 (AT5G50950); evidence: PMID 20202172. Note: FUM2 is one of two fumarase enzymes present in Arabidopsis thaliana col. While FUM1 localizes to the mitochondria, FUM2 appears to be a cytosolic form of the enzyme. FUM2 appears to be required for the formation of fumarate from malate in Arabidopsis leaves. A role for FUM2 in nitrogen assimilation in the light is suggested by the shift from N-containing amino acids to N-free organic acids in fum2 mutants. However, FUM2 does not appear to be required for lipid metabolism and growth in seedlings. The phenotype of reduced fumarate and increased (S)-malate in fum2 mutants suggests that FUM2 primarily catalyzes malate dehydration during the day, however, further enzymatic characterization will be required to establish whether FUM2 also catalyzes the reverse reaction, and, if so, under what conditions.
11. a menaquinol + fumarate [in] <=> a menaquinone + succinate [in] (EC 1.3.5.1; R601-RXN)
   no enzyme is linked to this step in the database

Genes (13): cICDH, ACO2, ACO3, ACO1, PFR1, pNAD-MDH, mMDH1, cMDH, cyMDH, PMDH1, mMDH2, PMDH2, FUM2

Identifier: P23-PWY
Pathway class: Reductive TCA Cycles
Linked pathways: phosphoenolpyruvate -> gluconeogenesis I; succinyl-CoA -> heme b biosynthesis I (aerobic); pyruvate -> L-alanine biosynthesis II
References: PMID 16668673, 16461683, 15838028, 16269773, 12610721, 12093901, 15028704, 5219700, 11248686

Summary:
Summary from MetaCyc: General Background The reductive tricarboxylic acid (TCA) cycle is a carbon dioxide fixation pathway found in autotrophic eubacteria and archaea (there is also a report of the pathway also operating in a strain of the green algae Chlamydomonas reinhardtii [PMID 16668673]). It is considered to be a primordial pathway for production of starting organic molecules for biosynthesis of sugars, lipids, amino acids, pyrimidines and pyrroles [PMID 15340153, 9084754, 11540925]. Other pathways for carbon dioxide fixation include the Calvin-Benson-Bassham cycle, the reductive acetyl coenzyme A pathway I (homoacetogenic bacteria), and the 3-hydroxypropanoate cycle. The reductive TCA cycle is largely the oxidative, catabolic TCA cycle in reverse. Most of the enzymes of the TCA cycle work reversibly and could catalyze both directions. Only three counteracting enzyme pairs are thought to determine the oxidative or reductive direction of the cycle. These three enzymes are ATP-citrate lyase; 2-oxoglutarate synthase; and fumarate reductase (the names provided here are the names of the enzyme catalyzing the reductive direction) [PMID 15028704]. It should be noted that these enzymes may participate in other pathways (for example, 2-oxoglutarate synthase also participates in the oxidative TCA cycle found in Helicobacteraceae). Nonetheless, the presence of these enzyme activities in autotrophically grown bacteria and archaea is considered indicative of the presence of the reductive TCA cycle. Activities of the key enzymes in the reductive TCA cycle have been demonstrated in the following autotrophic bacteria and archaea: the green sulfur bacterium Chlorobium limicola [PMID 11248686]; the δ proteobacterium Desulfobacter hydrogenophilus; the α proteobacterium strain MC-1 [PMID 16461683]; the ε proteobacteria Sulfurimonas denitrificans and Candidatus Arcobacter sulfidicus [PMID 15838028]; seven other ε proteobacteria isolated from deep-sea hydrothermal environments [PMID 16269773]; the aquificales Hydrogenobacter thermophilus and Aquifex pyrophilus; and the Crenarchaeota Pyrobaculum neutrophilum [PMID 2506014] and Pyrobaculum islandicum [PMID 12610721]. In additon, the genes of the reductive TCA cycle have been demonstrated in Chlorobaculum tepidum TLS [PMID 12093901], and Thermoproteus tenax [PMID 15028704]. In a few cases, the presence of both the oxidative and reductive TCA cycles has been shown in the same organism, as in Thermoproteus tenax and Pyrobaculum islandicum [PMID 15028704, 12610721]. About This Pathway The pathway described here was first discovered in the green sulfur bacterium Chlorobaculum thiosulfatiphilum [PMID 5219700]. The key step of converting citrate to oxaloacetate and acetyl-coA is catalyzed by the enzyme ATP-citrate lyase. The basic cycle results in the fixation of two molecules of carbon dioxide and the production of one molecule of acetyl-CoA [PMID 15838028, 16269773, 15028704]. Another molecule of carbon dioxide can be fixed by the carboxylation of acetyl-coA to pyruvate [PMID 11248686]. Pyruvate can be converted to phosphoenolpyruvate, which can enter gluconeogenesis I, or, as shown here, can alternatively assimilate a fourth carbon dioxide molecule by carboxylation to oxaloacetate. This carboxylation is catalyzed by phosphoenolpyruvate carboxylase [PMID 11248686, 9084754, 11540925, 5219700].
